MYCT1: pathway-derived functional interactions
Reactome functional interaction network. Organism: Homo sapiens.

- MYCT1 is acted on by [expression control] GATA2.